Organism: Aspergillus fumigatus (strain ATCC MYA-4609 / CBS 101355 / FGSC A1100 / Af293) (Neosartorya fumigata)

Sub-pathway: AMP from IMP
Step 1 of 2: Adenylosuccinate synthetase, gene AFUA_1G15450, UniProt Q4WRQ7, EC 6.3.4.4
  IMP + L-aspartate + GTP = N(6)-(1,2-dicarboxyethyl)-AMP + GDP + phosphate + 2 H(+) [RHEA:15753]
  Cofactors: Mg(2+)
  Location: Cytoplasm
  Evidence for the pathway: by sequence model

Pathway: AMP biosynthesis via de novo pathway (purine metabolism) in Aspergillus fumigatus (strain ATCC MYA-4609 / CBS 101355 / FGSC A1100 / Af293) (Neosartorya fumigata).
